MAPK signaling pathway and NFKB signaling pathway are mediated by LIPUS through TLR to regulate inflammatory responses
Review on experimental study and clinical application of low-intensity pulsed ultrasound in inflammation. Maosheng Xu, et al. Quant Imaging Med Surg. 2021 Jan;11(1):443-462. PMC7719927, F1

The MAPK signaling pathway and NF-κB signaling pathway are mediated by LIPUS through TLR to regulate inflammatory responses. When exposed to LIPUS, the TLR/MyD88 complex is inhibited. The down-streaming signaling pathways (NF-κB and MAPK signaling pathways) are also suppressed. These changes lead to the decrease of pro-inflammatory cytokines, such as TNF-α, IL-1β, IL-6, and so on. LIPUS, low intensity pulsed ultrasound; TLR, toll-like receptor; MYD88, myeloid differentiation factor 88; MAPKs, mitogen-activated protein kinases; NF-κB, nuclear factor κB; TNF-α, tumor necrosis factor α; IL-1β, interleukin-1β; IL-6, interleukin-6.

Automatic matches of the figure's words to Homo sapiens gene names (unchecked): TLR1, TLR3, TLR4, TLR5, TLR6, TLR8, TLR9, TLR2, TLR7, TLR10, MYD88, MAPK14, MAPK3, MAPK8, MAPK11, MAPK13, MAPK12, MAPK1, MAPK9, MAPK10, MAK, NFKB1, NFKB2, REL, RELA, RELB
